# Paraffin (JP18/NF)
KEGG drug D03313
Also called: Paraffin (TN)

## Efficacy
- Pharmaceutic aid (stiffening)

## Classification
- Animal drugs in Japan > 93  Agents affecting digestive organs > 934  Purgatives > 9349  Other purgatives
- Drugs listed in the Japanese Pharmacopoeia > Chemicals

## Cross-references
- CAS: 8002-74-2
- PubChem: 17397464
- NIKKAJI: J1.299H J203.767J
